CDC42EP1: innate immunity interactions
Curated in InnateDB. Organism: Homo sapiens.

CDC42EP1 physically interacts with MAPKAP1 (physical interaction). two hybrid pooling approach, PMID 16189514; two hybrid, PMID 16189514